Relations between molecules in a Homo sapiens pathway from KEGG.
Pathway Commons derived these pairs by rule from the database's reactions. Any PMIDs belong to those reactions, and may not test the pair.

Each of ADH1A, ADH5, ADH6, ADH7 catalyses a step that precedes the step catalysed by CYP2E1, UGT1A1, UGT1A10, UGT1A3, UGT1A4, UGT1A5, UGT1A6, UGT1A7, UGT1A8, UGT1A9, UGT2A1, UGT2A2, UGT2A3, UGT2B10, UGT2B11, UGT2B15, UGT2B17, UGT2B28, UGT2B4, UGT2B7.
ADH1B catalyses a step that precedes the step catalysed by CYP2E1 [PMID 8627510, 10826103, 12726989, 15499379]; UGT1A1, UGT1A10, UGT1A3, UGT1A4, UGT1A5, UGT1A6, UGT1A7, UGT1A8, UGT1A9, UGT2A1, UGT2A2, UGT2A3, UGT2B10, UGT2B15, UGT2B17, UGT2B28, UGT2B4, UGT2B7; UGT2B11 [PMID 10336614].
ADH1C catalyses a step that precedes the step catalysed by CYP2E1 [PMID 10826103, 15138216]; UGT1A1, UGT1A10, UGT1A3, UGT1A4, UGT1A5, UGT1A6, UGT1A7, UGT1A8, UGT1A9, UGT2A1, UGT2A2, UGT2A3, UGT2B10, UGT2B11, UGT2B15, UGT2B17, UGT2B28, UGT2B4, UGT2B7.
ADH4 catalyses a step that precedes the step catalysed by CYP2E1 [PMID 10826103, 19182438]; UGT1A1, UGT1A10, UGT1A3, UGT1A4, UGT1A5, UGT1A6, UGT1A7, UGT1A8, UGT1A9, UGT2A1, UGT2A2, UGT2A3, UGT2B10, UGT2B11, UGT2B15, UGT2B17, UGT2B28, UGT2B4, UGT2B7.
CYP1A2 catalyses a step that precedes the step catalysed by EPHX1, GSTA3, GSTA5, GSTK1, GSTM5, GSTO1, GSTO2, GSTT2, MGST1, MGST2, MGST3; GSTA1 [PMID 8886613, 9084911, 15946636, 31102647]; GSTA2 [PMID 9084911, 9877184, 15946636, 28478157, 31102647, 31629065]; GSTA4 [PMID 14727915, 28478157, 31102647, 31629065]; GSTM1 [PMID 6095330, 7826396, 8886613, 9084911, 9545290, 10973735 and 1 more]; GSTM2 [PMID 8924604, 10858281, 28478157, 31102647, 31629065]; GSTM3 [PMID 9545290, 31102647]; GSTM4 [PMID 28478157, 31629065]; GSTP1 [PMID 7826396, 8886613, 9877184, 11196146, 15231573, 16167840 and 7 more]; GSTT1 [PMID 14727918, 31102647]; GSTZ1 [PMID 1846734, 25061110, 31102647].
CYP2E1 catalyses a step that precedes the step catalysed by EPHX1, GSTA3, GSTA5, GSTK1, GSTM5, GSTO1, GSTO2, GSTT2, MGST1, MGST2, MGST3; GSTA1 [PMID 8886613, 9084911, 10573527, 15946636]; GSTA2 [PMID 9084911, 9877184, 10573527, 15946636, 28478157, 31629065]; GSTA4 [PMID 10573527, 14727915, 28478157, 31629065]; GSTM1 [PMID 2049229, 3395122, 3584929, 6095330, 6713598, 7826396 and 11 more]; GSTM2 [PMID 8924604, 10573527, 10858281, 28478157, 31629065]; GSTM3 [PMID 9545290, 10573527]; GSTM4 [PMID 28478157, 31629065]; GSTP1 [PMID 2049229, 3395122, 3584929, 6713598, 7826396, 8354023 and 12 more]; GSTT1 [PMID 2049229, 3395122, 3584929, 6713598, 8354023, 8387297 and 6 more]; GSTZ1 [PMID 1846734, 10573527, 25061110].
CYP3A43 catalyses a step that precedes the step catalysed by EPHX1, GSTA1, GSTA2, GSTA3, GSTA4, GSTA5, GSTK1, GSTM1, GSTM2, GSTM3, GSTM4, GSTM5, GSTO1, GSTO2, GSTP1, GSTT1, GSTT2, GSTZ1, MGST1, MGST2, MGST3.
EPHX1 catalyses a step that precedes the step catalysed by AKR1C4, CYP1A2, CYP3A43, GSTA1, GSTA2, GSTA3, GSTA4, GSTA5, GSTK1, GSTM1, GSTM2, GSTM3, GSTM4, GSTM5, GSTO1, GSTO2, GSTP1, GSTT2, GSTZ1; CYP2E1, GSTT1 [PMID 19131562, 21402133]; MGST1, MGST2, MGST3 [PMID 3942774, 9755286].
Each of GSTA1, GSTA2, GSTA3, GSTA4, GSTA5, GSTK1, GSTM1, GSTM2, GSTM3, GSTM4, GSTM5, GSTO1, GSTO2, GSTP1, GSTT2, GSTZ1 catalyses a step that precedes the step catalysed by CYP1A2, EPHX1.
GSTT1 catalyses a step that precedes the step catalysed by CYP1A2; EPHX1 [PMID 10511268, 15935803].
Each of MGST1, MGST2, MGST3 catalyses a step that precedes the step catalysed by CYP1A2; EPHX1 [PMID 3942774, 9755286].
Each of UGT1A1, UGT1A10, UGT1A3, UGT1A4, UGT1A5, UGT1A6, UGT1A7, UGT1A8, UGT1A9, UGT2A1, UGT2A2, UGT2A3, UGT2B10, UGT2B11, UGT2B15, UGT2B17, UGT2B28, UGT2B4, UGT2B7 catalyses a step that precedes the step catalysed by CYP2E1.
Each of 2-naphthol, naphthalene, 1-nitronaphthalene is consumed under control of CYP1A2.
trichloroethene is consumed under control of CYP2E1 [PMID 1664256, 1739413, 7871537, 8461037, 10774820, 10841534 and 5 more]; GSTA1, GSTA2, GSTA3, GSTA4, GSTA5, GSTK1, GSTM1, GSTM2, GSTM3, GSTM4, GSTM5, GSTO1, GSTO2, GSTP1, GSTT1, GSTT2, GSTZ1, MGST1, MGST2, MGST3.
glutathione is consumed under control of GSTA1 [PMID 8886613, 9084911, 15946636]; GSTA2 [PMID 9084911, 9877184, 15946636]; GSTA3, GSTA5, GSTM4, GSTM5, GSTO1, GSTO2, GSTT2; GSTA4 [PMID 14727915]; GSTK1 [PMID 14742434]; GSTM1 [PMID 6095330, 7826396, 8886613, 9084911, 9545290, 10973735]; GSTM2 [PMID 8924604, 10858281]; GSTM3 [PMID 9545290]; GSTP1 [PMID 7826396, 8886613, 9877184]; GSTT1 [PMID 14727918]; GSTZ1 [PMID 1846734, 9710704, 9815194, 11327815, 18096758, 18647626 and 6 more]; MGST1, MGST2, MGST3 [PMID 3372534, 8703034, 8812420, 9278457, 11904223].
Each of UDP-alpha-D-glucuronic acid, UDP, Trichloroethanol glucuronide is consumed under control of UGT1A1, UGT1A10, UGT1A3, UGT1A4, UGT1A5, UGT1A6, UGT1A7, UGT1A8, UGT1A9, UGT2A1, UGT2A2, UGT2A3, UGT2B10, UGT2B11, UGT2B15, UGT2B17, UGT2B28, UGT2B4, UGT2B7.
2,2,2-trichloroethanol is consumed under control of CYP2E1, UGT1A1, UGT1A10, UGT1A3, UGT1A4, UGT1A5, UGT1A6, UGT1A7, UGT1A8, UGT1A9, UGT2A1, UGT2A2, UGT2A3, UGT2B10, UGT2B11, UGT2B15, UGT2B17, UGT2B28, UGT2B4, UGT2B7.
chloral hydrate is consumed under control of ADH1A, ADH1B, ADH1C, ADH4, ADH5, ADH6, ADH7, ALDH3A1.
1,2-dihydronaphthalene-1,2-diol is consumed under control of AKR1C4, CYP1A2, EPHX1.
1,2-dibromoethane is consumed under control of CYP2E1 [PMID 1664256, 10841534, 18350910]; GSTA1, GSTA2, GSTA3, GSTA4, GSTA5, GSTK1, GSTM1, GSTM2, GSTM3, GSTM4, GSTM5, GSTO1, GSTO2, GSTP1, GSTT2, GSTZ1, MGST1, MGST2, MGST3; GSTT1 [PMID 8565128, 21781954].
Each of trichloroepoxyethane, bromobenzene, 4-bromophenol, trichloroacetaldehyde is consumed under control of CYP2E1.
Each of benzo[a]pyrene, 9-Hydroxybenzo[a]pyrene, Benzo[a]pyrene-9,10-oxide is consumed under control of CYP3A43.
Each of (1R)-Glutathionyl-(2R)-hydroxy-1,2-dihydronaphthalene, (1S)-Hydroxy-(2S)-glutathionyl-1,2-dihydronaphthalene, 1-Nitro-5-glutathionyl-6-hydroxy-5,6-dihydronaphthalene, 1-Nitro-5-hydroxy-6-glutathionyl-5,6-dihydronaphthalene, 1-Nitro-7-glutathionyl-8-hydroxy-7,8-dihydronaphthalene, 1-Nitro-7-hydroxy-8-glutathionyl-7,8-dihydronaphthalene, 2-(S-Glutathionyl)acetyl chloride, 2-Bromoacetaldehyde is consumed under control of GSTA1, GSTA2, GSTA3, GSTA4, GSTA5, GSTK1, GSTM1, GSTM2, GSTM3, GSTM4, GSTM5, GSTO1, GSTO2, GSTP1, GSTT1, GSTT2, GSTZ1, MGST1, MGST2, MGST3.
Each of (1R,2S)-naphthalene 1,2-oxide, (1S,2R)-naphthalene 1,2-oxide, 1-Nitronaphthalene-5,6-oxide is consumed under control of CYP1A2, EPHX1, GSTA1, GSTA2, GSTA3, GSTA4, GSTA5, GSTK1, GSTM1, GSTM2, GSTM3, GSTM4, GSTM5, GSTO1, GSTO2, GSTP1, GSTT1, GSTT2, GSTZ1, MGST1, MGST2, MGST3.
1,1-dichloroethene is consumed under control of CYP2E1 [PMID 10215634, 11356946, 15319346].
Each of 1,1-Dichloroethylene epoxide, 2,2-Dichloroacetaldehyde, Chloroacetyl chloride is consumed under control of CYP2E1, GSTA1, GSTA2, GSTA3, GSTA4, GSTA5, GSTK1, GSTM1, GSTM2, GSTM3, GSTM4, GSTM5, GSTO1, GSTO2, GSTP1, GSTT1, GSTT2, GSTZ1, MGST1, MGST2, MGST3.
1-Nitronaphthalene-7,8-oxide is consumed under control of CYP1A2, GSTA1, GSTA2, GSTA3, GSTA4, GSTA5, GSTK1, GSTM1, GSTM2, GSTM3, GSTM4, GSTM5, GSTO1, GSTO2, GSTP1, GSTT1, GSTT2, GSTZ1, MGST1, MGST2, MGST3.
Each of Benzo[a]pyrene-4,5-oxide, Benzo[a]pyrene-7,8-diol is consumed under control of CYP3A43, GSTA1, GSTA2, GSTA3, GSTA4, GSTA5, GSTK1, GSTM1, GSTM2, GSTM3, GSTM4, GSTM5, GSTO1, GSTO2, GSTP1, GSTT1, GSTT2, GSTZ1, MGST1, MGST2, MGST3.
Benzo[a]pyrene-7,8-oxide is consumed under control of CYP3A43, EPHX1.
Each of Bromobenzene-2,3-dihydrodiol, Bromobenzene-3,4-dihydrodiol is consumed under control of EPHX1.
Each of Bromobenzene-2,3-oxide, Bromobenzene-3,4-oxide is consumed under control of CYP2E1, EPHX1, GSTA1, GSTA2, GSTA3, GSTA4, GSTA5, GSTK1, GSTM1, GSTM2, GSTM3, GSTM4, GSTM5, GSTO1, GSTO2, GSTP1, GSTT1, GSTT2, GSTZ1, MGST1, MGST2, MGST3.
2-naphthol is used to produce naphthalene-1,2-diol.
naphthalene is used to produce (1R,2S)-naphthalene 1,2-oxide, (1S,2R)-naphthalene 1,2-oxide.
trichloroethene is used to produce S-(1,2-Dichlorovinyl)glutathione, hydrogen chloride, trichloroacetaldehyde, trichloroepoxyethane.
glutathione is used to produce hydrogen chloride [PMID 14742434]; (1R)-Glutathionyl-(2R)-hydroxy-1,2-dihydronaphthalene, (1R)-Hydroxy-(2R)-glutathionyl-1,2-dihydronaphthalene, (1S)-Hydroxy-(2S)-glutathionyl-1,2-dihydronaphthalene, 1-Nitro-5-glutathionyl-6-hydroxy-5,6-dihydronaphthalene, 1-Nitro-5-hydroxy-6-glutathionyl-5,6-dihydronaphthalene, 1-Nitro-7-glutathionyl-8-hydroxy-7,8-dihydronaphthalene, 1-Nitro-7-hydroxy-8-glutathionyl-7,8-dihydronaphthalene, 2,3-Dihydro-2-S-glutathionyl-3-hydroxy bromobenzene, 2-(S-Glutathionyl)acetyl chloride, 2-(S-Glutathionyl)acetyl glutathione, 3,4-Dihydro-3-hydroxy-4-S-glutathionyl bromobenzene, 4,5-Dihydro-4-hydroxy-5-S-glutathionyl-benzo[a]pyrene, 7,8-dihydro-7-hydroxy-8S-glutathionylbenzo[a]pyrene, Glutathione episulfonium ion, S-(1,2-Dichlorovinyl)glutathione, S-(2,2-Dichloro-1-hydroxy)ethyl glutathione, S-(2-Chloroacetyl)glutathione, S-(Formylmethyl)glutathione, hydrogen bromide.
UDP-alpha-D-glucuronic acid is used to produce Trichloroethanol glucuronide, UDP.
Each of UDP, Trichloroethanol glucuronide is used to produce 2,2,2-trichloroethanol, UDP-alpha-D-glucuronic acid.
2,2,2-trichloroethanol is used to produce Trichloroethanol glucuronide, UDP, trichloroacetic acid.
chloral hydrate is used to produce 2,2,2-trichloroethanol, trichloroacetic acid.
1,2-dihydronaphthalene-1,2-diol is used to produce (1R,2S)-naphthalene 1,2-oxide, (1S,2R)-naphthalene 1,2-oxide, 1,2-dihydroxy-3,4-epoxy-1,2,3,4-tetrahydronaphthalene, naphthalene-1,2-diol.
1,2-dibromoethane is used to produce 2-Bromoacetaldehyde, Glutathione episulfonium ion, hydrogen bromide.
Each of trichloroepoxyethane, trichloroacetaldehyde is used to produce trichloroethene.
benzo[a]pyrene is used to produce Benzo[a]pyrene-4,5-oxide, Benzo[a]pyrene-7,8-oxide, Benzo[a]pyrene-9,10-oxide.
bromobenzene is used to produce Bromobenzene-2,3-oxide, Bromobenzene-3,4-oxide.
Each of (1R)-Glutathionyl-(2R)-hydroxy-1,2-dihydronaphthalene, (1S)-Hydroxy-(2S)-glutathionyl-1,2-dihydronaphthalene is used to produce (1S,2R)-naphthalene 1,2-oxide, glutathione.
(1R,2S)-naphthalene 1,2-oxide is used to produce (1R)-Hydroxy-(2R)-glutathionyl-1,2-dihydronaphthalene, 1,2-dihydronaphthalene-1,2-diol, naphthalene.
(1S,2R)-naphthalene 1,2-oxide is used to produce (1R)-Glutathionyl-(2R)-hydroxy-1,2-dihydronaphthalene, (1S)-Hydroxy-(2S)-glutathionyl-1,2-dihydronaphthalene, 1,2-dihydronaphthalene-1,2-diol, naphthalene.
1,1-dichloroethene is used to produce 1,1-Dichloroethylene epoxide, 2,2-Dichloroacetaldehyde, Chloroacetyl chloride.
1,1-Dichloroethylene epoxide is used to produce 1,1-dichloroethene, 2-(S-Glutathionyl)acetyl chloride, hydrogen chloride.
Each of 1-Nitro-5-glutathionyl-6-hydroxy-5,6-dihydronaphthalene, 1-Nitro-5-hydroxy-6-glutathionyl-5,6-dihydronaphthalene is used to produce 1-Nitronaphthalene-5,6-oxide, glutathione.
Each of 1-Nitro-7-glutathionyl-8-hydroxy-7,8-dihydronaphthalene, 1-Nitro-7-hydroxy-8-glutathionyl-7,8-dihydronaphthalene is used to produce 1-Nitronaphthalene-7,8-oxide, glutathione.
1-nitronaphthalene is used to produce 1-Nitronaphthalene-5,6-oxide, 1-Nitronaphthalene-7,8-oxide.
1-Nitronaphthalene-5,6-oxide is used to produce 1-Nitro-5,6-dihydroxy-dihydronaphthalene, 1-Nitro-5-glutathionyl-6-hydroxy-5,6-dihydronaphthalene, 1-Nitro-5-hydroxy-6-glutathionyl-5,6-dihydronaphthalene, 1-nitronaphthalene.
1-Nitronaphthalene-7,8-oxide is used to produce 1-Nitro-7-glutathionyl-8-hydroxy-7,8-dihydronaphthalene, 1-Nitro-7-hydroxy-8-glutathionyl-7,8-dihydronaphthalene, 1-nitronaphthalene.
2,2-Dichloroacetaldehyde is used to produce 1,1-dichloroethene, S-(2,2-Dichloro-1-hydroxy)ethyl glutathione.
2-(S-Glutathionyl)acetyl chloride is used to produce 2-(S-Glutathionyl)acetyl glutathione, hydrogen chloride.
2-Bromoacetaldehyde is used to produce S-(Formylmethyl)glutathione, hydrogen bromide.
9-Hydroxybenzo[a]pyrene is used to produce 9-Hydroxybenzo[a]pyrene-4,5-oxide.
Benzo[a]pyrene-4,5-oxide is used to produce 4,5-Dihydro-4-hydroxy-5-S-glutathionyl-benzo[a]pyrene, benzo[a]pyrene.
Benzo[a]pyrene-7,8-diol is used to produce 7,8-dihydro-7-hydroxy-8S-glutathionylbenzo[a]pyrene, benzo[a]pyrene diol epoxide I.
Benzo[a]pyrene-7,8-oxide is used to produce Benzo[a]pyrene-7,8-diol, benzo[a]pyrene.
Benzo[a]pyrene-9,10-oxide is used to produce benzo[a]pyrene.
Bromobenzene-2,3-dihydrodiol is used to produce Bromobenzene-2,3-oxide.
Bromobenzene-2,3-oxide is used to produce 2,3-Dihydro-2-S-glutathionyl-3-hydroxy bromobenzene, Bromobenzene-2,3-dihydrodiol, bromobenzene.
Bromobenzene-3,4-dihydrodiol is used to produce Bromobenzene-3,4-oxide.
Bromobenzene-3,4-oxide is used to produce 3,4-Dihydro-3-hydroxy-4-S-glutathionyl bromobenzene, Bromobenzene-3,4-dihydrodiol, bromobenzene.
Chloroacetyl chloride is used to produce 1,1-dichloroethene, S-(2-Chloroacetyl)glutathione, hydrogen chloride.
4-bromophenol is used to produce 4-Bromophenol-2,3-epoxide.
Each of ADH1A, ADH1B, ADH1C, ADH4, ADH5, ADH6, ADH7 controls production of 2,2,2-trichloroethanol.
AKR1C4 controls production of naphthalene-1,2-diol.
ALDH3A1 controls production of trichloroacetic acid.
CYP1A2 controls production of (1R,2S)-naphthalene 1,2-oxide, (1S,2R)-naphthalene 1,2-oxide, 1,2-dihydroxy-3,4-epoxy-1,2,3,4-tetrahydronaphthalene, 1-Nitronaphthalene-5,6-oxide, 1-Nitronaphthalene-7,8-oxide, 1-nitronaphthalene, naphthalene, naphthalene-1,2-diol.
CYP2E1 controls production of 1,1-Dichloroethylene epoxide, 1,1-dichloroethene, 2,2-Dichloroacetaldehyde, 2-Bromoacetaldehyde, 4-Bromophenol-2,3-epoxide, Bromobenzene-2,3-oxide, Bromobenzene-3,4-oxide, Chloroacetyl chloride, bromobenzene, trichloroacetaldehyde, trichloroepoxyethane, trichloroethene; trichloroacetic acid [PMID 29897530]; hydrogen bromide [PMID 8637342, 9103523].
CYP3A43 controls production of 9-Hydroxybenzo[a]pyrene-4,5-oxide, Benzo[a]pyrene-4,5-oxide, Benzo[a]pyrene-7,8-oxide, Benzo[a]pyrene-9,10-oxide, benzo[a]pyrene, benzo[a]pyrene diol epoxide I.
EPHX1 controls production of (1R,2S)-naphthalene 1,2-oxide, (1S,2R)-naphthalene 1,2-oxide, 1,2-dihydronaphthalene-1,2-diol, 1-Nitro-5,6-dihydroxy-dihydronaphthalene, Benzo[a]pyrene-7,8-diol, Bromobenzene-2,3-dihydrodiol, Bromobenzene-2,3-oxide, Bromobenzene-3,4-dihydrodiol, Bromobenzene-3,4-oxide.
GSTA1 controls production of glutathione [PMID 16890185]; (1R)-Glutathionyl-(2R)-hydroxy-1,2-dihydronaphthalene, (1R)-Hydroxy-(2R)-glutathionyl-1,2-dihydronaphthalene, (1S)-Hydroxy-(2S)-glutathionyl-1,2-dihydronaphthalene, (1S,2R)-naphthalene 1,2-oxide, 1-Nitro-5-glutathionyl-6-hydroxy-5,6-dihydronaphthalene, 1-Nitro-5-hydroxy-6-glutathionyl-5,6-dihydronaphthalene, 1-Nitro-7-glutathionyl-8-hydroxy-7,8-dihydronaphthalene, 1-Nitro-7-hydroxy-8-glutathionyl-7,8-dihydronaphthalene, 1-Nitronaphthalene-5,6-oxide, 1-Nitronaphthalene-7,8-oxide, 2,3-Dihydro-2-S-glutathionyl-3-hydroxy bromobenzene, 2-(S-Glutathionyl)acetyl chloride, 2-(S-Glutathionyl)acetyl glutathione, 3,4-Dihydro-3-hydroxy-4-S-glutathionyl bromobenzene, 4,5-Dihydro-4-hydroxy-5-S-glutathionyl-benzo[a]pyrene, Glutathione episulfonium ion, S-(1,2-Dichlorovinyl)glutathione, S-(2,2-Dichloro-1-hydroxy)ethyl glutathione, S-(2-Chloroacetyl)glutathione, S-(Formylmethyl)glutathione, hydrogen bromide, hydrogen chloride; 7,8-dihydro-7-hydroxy-8S-glutathionylbenzo[a]pyrene [PMID 8182750, 8203914, 8331657, 8431482, 9551553, 9839448 and 15 more].
Each of GSTA2, GSTA3, GSTA4, GSTA5, GSTM2, GSTM3, GSTM4, GSTM5, GSTO1, GSTO2, GSTP1, GSTT1, GSTT2, GSTZ1 controls production of (1R)-Glutathionyl-(2R)-hydroxy-1,2-dihydronaphthalene, (1R)-Hydroxy-(2R)-glutathionyl-1,2-dihydronaphthalene, (1S)-Hydroxy-(2S)-glutathionyl-1,2-dihydronaphthalene, (1S,2R)-naphthalene 1,2-oxide, 1-Nitro-5-glutathionyl-6-hydroxy-5,6-dihydronaphthalene, 1-Nitro-5-hydroxy-6-glutathionyl-5,6-dihydronaphthalene, 1-Nitro-7-glutathionyl-8-hydroxy-7,8-dihydronaphthalene, 1-Nitro-7-hydroxy-8-glutathionyl-7,8-dihydronaphthalene, 1-Nitronaphthalene-5,6-oxide, 1-Nitronaphthalene-7,8-oxide, 2,3-Dihydro-2-S-glutathionyl-3-hydroxy bromobenzene, 2-(S-Glutathionyl)acetyl chloride, 2-(S-Glutathionyl)acetyl glutathione, 3,4-Dihydro-3-hydroxy-4-S-glutathionyl bromobenzene, 4,5-Dihydro-4-hydroxy-5-S-glutathionyl-benzo[a]pyrene, Glutathione episulfonium ion, S-(1,2-Dichlorovinyl)glutathione, S-(2,2-Dichloro-1-hydroxy)ethyl glutathione, S-(2-Chloroacetyl)glutathione, S-(Formylmethyl)glutathione, glutathione, hydrogen bromide, hydrogen chloride; 7,8-dihydro-7-hydroxy-8S-glutathionylbenzo[a]pyrene [PMID 8182750, 8203914, 8331657, 8431482, 9551553, 9839448 and 15 more].
GSTK1 controls production of (1R)-Glutathionyl-(2R)-hydroxy-1,2-dihydronaphthalene, (1R)-Hydroxy-(2R)-glutathionyl-1,2-dihydronaphthalene, (1S)-Hydroxy-(2S)-glutathionyl-1,2-dihydronaphthalene, (1S,2R)-naphthalene 1,2-oxide, 1-Nitro-5-glutathionyl-6-hydroxy-5,6-dihydronaphthalene, 1-Nitro-5-hydroxy-6-glutathionyl-5,6-dihydronaphthalene, 1-Nitro-7-glutathionyl-8-hydroxy-7,8-dihydronaphthalene, 1-Nitro-7-hydroxy-8-glutathionyl-7,8-dihydronaphthalene, 1-Nitronaphthalene-5,6-oxide, 1-Nitronaphthalene-7,8-oxide, 2,3-Dihydro-2-S-glutathionyl-3-hydroxy bromobenzene, 2-(S-Glutathionyl)acetyl chloride, 2-(S-Glutathionyl)acetyl glutathione, 3,4-Dihydro-3-hydroxy-4-S-glutathionyl bromobenzene, 4,5-Dihydro-4-hydroxy-5-S-glutathionyl-benzo[a]pyrene, 7,8-dihydro-7-hydroxy-8S-glutathionylbenzo[a]pyrene, Glutathione episulfonium ion, S-(1,2-Dichlorovinyl)glutathione, S-(2,2-Dichloro-1-hydroxy)ethyl glutathione, S-(2-Chloroacetyl)glutathione, S-(Formylmethyl)glutathione, glutathione, hydrogen bromide; hydrogen chloride [PMID 14742434].
GSTM1 controls production of glutathione [PMID 21925487, 25420021]; (1R)-Glutathionyl-(2R)-hydroxy-1,2-dihydronaphthalene, (1R)-Hydroxy-(2R)-glutathionyl-1,2-dihydronaphthalene, (1S)-Hydroxy-(2S)-glutathionyl-1,2-dihydronaphthalene, (1S,2R)-naphthalene 1,2-oxide, 1-Nitro-5-glutathionyl-6-hydroxy-5,6-dihydronaphthalene, 1-Nitro-5-hydroxy-6-glutathionyl-5,6-dihydronaphthalene, 1-Nitro-7-glutathionyl-8-hydroxy-7,8-dihydronaphthalene, 1-Nitro-7-hydroxy-8-glutathionyl-7,8-dihydronaphthalene, 1-Nitronaphthalene-5,6-oxide, 1-Nitronaphthalene-7,8-oxide, 2,3-Dihydro-2-S-glutathionyl-3-hydroxy bromobenzene, 2-(S-Glutathionyl)acetyl chloride, 2-(S-Glutathionyl)acetyl glutathione, 3,4-Dihydro-3-hydroxy-4-S-glutathionyl bromobenzene, 4,5-Dihydro-4-hydroxy-5-S-glutathionyl-benzo[a]pyrene, Glutathione episulfonium ion, S-(1,2-Dichlorovinyl)glutathione, S-(2,2-Dichloro-1-hydroxy)ethyl glutathione, S-(2-Chloroacetyl)glutathione, S-(Formylmethyl)glutathione, hydrogen bromide, hydrogen chloride; 7,8-dihydro-7-hydroxy-8S-glutathionylbenzo[a]pyrene [PMID 8182750, 8203914, 8331657, 8431482, 9551553, 9839448 and 15 more].
Each of MGST1, MGST2, MGST3 controls production of (1R)-Glutathionyl-(2R)-hydroxy-1,2-dihydronaphthalene, (1R)-Hydroxy-(2R)-glutathionyl-1,2-dihydronaphthalene, (1S)-Hydroxy-(2S)-glutathionyl-1,2-dihydronaphthalene, (1S,2R)-naphthalene 1,2-oxide, 1-Nitro-5-glutathionyl-6-hydroxy-5,6-dihydronaphthalene, 1-Nitro-5-hydroxy-6-glutathionyl-5,6-dihydronaphthalene, 1-Nitro-7-glutathionyl-8-hydroxy-7,8-dihydronaphthalene, 1-Nitro-7-hydroxy-8-glutathionyl-7,8-dihydronaphthalene, 1-Nitronaphthalene-5,6-oxide, 1-Nitronaphthalene-7,8-oxide, 2,3-Dihydro-2-S-glutathionyl-3-hydroxy bromobenzene, 2-(S-Glutathionyl)acetyl chloride, 2-(S-Glutathionyl)acetyl glutathione, 3,4-Dihydro-3-hydroxy-4-S-glutathionyl bromobenzene, 4,5-Dihydro-4-hydroxy-5-S-glutathionyl-benzo[a]pyrene, 7,8-dihydro-7-hydroxy-8S-glutathionylbenzo[a]pyrene, Glutathione episulfonium ion, S-(1,2-Dichlorovinyl)glutathione, S-(2,2-Dichloro-1-hydroxy)ethyl glutathione, S-(2-Chloroacetyl)glutathione, S-(Formylmethyl)glutathione, glutathione, hydrogen bromide, hydrogen chloride.
UGT1A1 controls production of 2,2,2-trichloroethanol, Trichloroethanol glucuronide, UDP-alpha-D-glucuronic acid; UDP [PMID 1339448, 3082969, 4639028, 6654901, 6796486, 8027054 and 2 more].
UGT1A10 controls production of 2,2,2-trichloroethanol, Trichloroethanol glucuronide, UDP-alpha-D-glucuronic acid; UDP [PMID 18052085, 19545173, 27556486].
Each of UGT1A3, UGT1A9 controls production of 2,2,2-trichloroethanol, Trichloroethanol glucuronide, UDP-alpha-D-glucuronic acid; UDP [PMID 8687483, 12433823, 14570768, 15135306, 16258079].
UGT1A4 controls production of 2,2,2-trichloroethanol, Trichloroethanol glucuronide, UDP-alpha-D-glucuronic acid; UDP [PMID 1339448, 3082969, 4639028, 6654901, 6796486, 8027054 and 5 more].
Each of UGT1A5, UGT1A7, UGT1A8, UGT2A1, UGT2A2, UGT2A3, UGT2B10, UGT2B11, UGT2B15, UGT2B17, UGT2B28, UGT2B4, UGT2B7 controls production of 2,2,2-trichloroethanol, Trichloroethanol glucuronide, UDP-alpha-D-glucuronic acid; UDP [PMID 8687483, 16258079].
UGT1A6 controls production of 2,2,2-trichloroethanol, Trichloroethanol glucuronide, UDP-alpha-D-glucuronic acid; UDP [PMID 3705620, 8687483, 16258079, 17482904].
trichloroethene reacts with glutathione.
glutathione reacts with (1R,2S)-naphthalene 1,2-oxide, (1S,2R)-naphthalene 1,2-oxide, 1,1-Dichloroethylene epoxide, 1,2-dibromoethane, 1-Nitronaphthalene-5,6-oxide, 1-Nitronaphthalene-7,8-oxide, 2,2-Dichloroacetaldehyde, 2-(S-Glutathionyl)acetyl chloride, 2-Bromoacetaldehyde, Benzo[a]pyrene-4,5-oxide, Benzo[a]pyrene-7,8-diol, Bromobenzene-2,3-oxide, Bromobenzene-3,4-oxide, Chloroacetyl chloride.
UDP-alpha-D-glucuronic acid reacts with 2,2,2-trichloroethanol.
UDP reacts with Trichloroethanol glucuronide.

Genes (52): ADH1A, ADH1B, ADH1C, ADH4, ADH5, ADH6, ADH7, AKR1C4, ALDH3A1, CYP1A2, CYP2E1, CYP3A43, EPHX1, GSTA1, GSTA2, GSTA3, GSTA4, GSTA5, GSTK1, GSTM1, GSTM2, GSTM3, GSTM4, GSTM5, GSTO1, GSTO2, GSTP1, GSTT1, GSTT2, GSTZ1, MGST1, MGST2, MGST3, UGT1A1, UGT1A10, UGT1A3, UGT1A4, UGT1A5, UGT1A6, UGT1A7, UGT1A8, UGT1A9, UGT2A1, UGT2A2, UGT2A3, UGT2B10, UGT2B11, UGT2B15, UGT2B17, UGT2B28, UGT2B4, UGT2B7
Small molecules (62): (1R)-Glutathionyl-(2R)-hydroxy-1,2-dihydronaphthalene; (1R)-Hydroxy-(2R)-glutathionyl-1,2-dihydronaphthalene; (1R,2S)-naphthalene 1,2-oxide; (1S)-Hydroxy-(2S)-glutathionyl-1,2-dihydronaphthalene; (1S,2R)-naphthalene 1,2-oxide; 1,1-Dichloroethylene epoxide; 1,1-dichloroethene; 1,2-dibromoethane; 1,2-dihydronaphthalene-1,2-diol; 1,2-dihydroxy-3,4-epoxy-1,2,3,4-tetrahydronaphthalene; 1-Nitro-5,6-dihydroxy-dihydronaphthalene; 1-Nitro-5-glutathionyl-6-hydroxy-5,6-dihydronaphthalene; 1-Nitro-5-hydroxy-6-glutathionyl-5,6-dihydronaphthalene; 1-Nitro-7-glutathionyl-8-hydroxy-7,8-dihydronaphthalene; 1-Nitro-7-hydroxy-8-glutathionyl-7,8-dihydronaphthalene; 1-Nitronaphthalene-5,6-oxide; 1-Nitronaphthalene-7,8-oxide; 1-nitronaphthalene; 2,2,2-trichloroethanol; 2,2-Dichloroacetaldehyde; 2,3-Dihydro-2-S-glutathionyl-3-hydroxy bromobenzene; 2-(S-Glutathionyl)acetyl chloride; 2-(S-Glutathionyl)acetyl glutathione; 2-Bromoacetaldehyde; 2-naphthol; 3,4-Dihydro-3-hydroxy-4-S-glutathionyl bromobenzene; 4,5-Dihydro-4-hydroxy-5-S-glutathionyl-benzo[a]pyrene; 4-Bromophenol-2,3-epoxide; 4-bromophenol; 7,8-dihydro-7-hydroxy-8S-glutathionylbenzo[a]pyrene; 9-Hydroxybenzo[a]pyrene; 9-Hydroxybenzo[a]pyrene-4,5-oxide; Benzo[a]pyrene-4,5-oxide; Benzo[a]pyrene-7,8-diol; Benzo[a]pyrene-7,8-oxide; Benzo[a]pyrene-9,10-oxide; Bromobenzene-2,3-dihydrodiol; Bromobenzene-2,3-oxide; Bromobenzene-3,4-dihydrodiol; Bromobenzene-3,4-oxide; Chloroacetyl chloride; Glutathione episulfonium ion; S-(1,2-Dichlorovinyl)glutathione; S-(2,2-Dichloro-1-hydroxy)ethyl glutathione; S-(2-Chloroacetyl)glutathione; S-(Formylmethyl)glutathione; Trichloroethanol glucuronide; UDP; UDP-alpha-D-glucuronic acid; benzo[a]pyrene; benzo[a]pyrene diol epoxide I; bromobenzene; chloral hydrate; glutathione; hydrogen bromide; hydrogen chloride; naphthalene; naphthalene-1,2-diol; trichloroacetaldehyde; trichloroacetic acid; trichloroepoxyethane; trichloroethene

Pathway: Metabolism of xenobiotics by cytochrome P450